Dimethylglycine Dehydrogenase Deficiency (SMP0000484, PW000460)

Organism: Homo sapiens
Category: Metabolite Pathway / Disease

Summary:
Dimethylglycine dehydrogenase deficiency, also called DMGDH deficiency and dimethylglycinuria, is a rare inborn error of metabolism (IEM) and autosomal recessive disorder of glycine metabolism caused by a defective DMGDH gene. DMGDH codes for the mitochondrial protein dimethylglycine dehydrogenase which catalyzes the conversion of dimethylglycine into sarcosine. This disorder is characterized by a large accumulation of N,N-dimethylglycine (DMG) and creatinine kinase in serum, and DMG in the urine. Symptoms of the disorder include an unusual fish-like odour and muscle weakness. It is estimated that DMGDH deficiency affects 1 in 1 000 000 individuals.

Steps:
1. Betaine + Homocysteine => Dimethylglycine + L-Methionine; in Cytosol
2. Water + Dimethylglycine => Sarcosine + Formaldehyde; catalyst: Dimethylglycine dehydrogenase, mitochondrial (DMGDH); EC 1.5.8.4; in Mitochondrion
3. Water + Sarcosine => Glycine + Formaldehyde; catalyst: Sarcosine dehydrogenase, mitochondrial (SARDH); EC 1.5.8.3; in Mitochondrial Matrix
4. Acetyl-CoA + Glycine => Coenzyme A + L-2-Amino-3-oxobutanoic acid; catalyst: 2-amino-3-ketobutyrate coenzyme A ligase, mitochondrial (GCAT); EC 2.3.1.29; in Mitochondrial Matrix
5. L-2-Amino-3-oxobutanoic acid => Carbon dioxide + Aminoacetone; in Mitochondrial Inner Membrane
6. Oxygen + Water + Aminoacetone => Ammonia + Hydrogen peroxide + Pyruvaldehyde; catalyst: Amine oxidase [flavin-containing] A (MAOA); EC 1.4.3.4; in Mitochondrial Outer Membrane
7. NAD + Pyruvaldehyde => Water + Pyruvic acid + NADH; catalyst: Aldehyde dehydrogenase, mitochondrial (ALDH2); EC 1.2.1.3; in Mitochondrial Matrix
8. Glycine + Pyruvic acid <=> L-Alanine + Glyoxylic acid; catalyst: Serine--pyruvate aminotransferase (AGXT); in Mitochondrion
9. Succinyl-CoA + Glycine => Coenzyme A + 5-Aminolevulinic acid; catalyst: 5-aminolevulinate synthase, nonspecific, mitochondrial (ALAS1); EC 2.3.1.37; in Mitochondrion
10. Glycine + L-Arginine <=> Orotidylic acid + Guanidoacetic acid; catalyst: Glycine amidinotransferase, mitochondrial (GATM); EC 2.1.4.1; in Mitochondrion
11. S-Adenosylhomocysteine + Guanidoacetic acid => Creatine + S-Adenosylmethionine; catalyst: Guanidinoacetate N-methyltransferase (GAMT); EC 2.1.1.2; in Cytosol
12. Glycine + Glycyl-tRNA + Adenosine triphosphate => Adenosine monophosphate + Glycyl-tRNA(Gly) + Pyrophosphate; catalyst: Glycine--tRNA ligase (GARS1); EC 6.1.1.14; in Cytoplasm
13. S-Adenosylhomocysteine + Sarcosine <=> Glycine + S-Adenosylmethionine; catalyst: Glycine N-methyltransferase (GNMT); EC 2.1.1.20; in Cytosol
14. Adenosine triphosphate + Glyceric acid <=> Adenosine diphosphate + 3-Phosphoglyceric acid; catalyst: Glycerate kinase (GLYCTK); EC 2.7.1.31; in Cytosol
15. NAD + 3-Phosphoglyceric acid <=> NADH + Phosphohydroxypyruvic acid; catalyst: D-3-phosphoglycerate dehydrogenase (PHGDH); EC 1.1.1.95; in Cytosol
16. Phosphohydroxypyruvic acid + L-Glutamic acid <=> Oxoglutaric acid + Phosphoserine; catalyst: Phosphoserine aminotransferase (PSAT1); EC 2.6.1.52; in Cytosol
17. Phosphoserine + Water => Phosphate + L-Serine; catalyst: Phosphoserine phosphatase (PSPH); EC 3.1.3.3; in Cytosol
18. L-Serine + Homocysteine => Water + L-Cystathionine; in Cytosol
19. L-Cystathionine + Water => L-Cysteine + Ammonia + 2-Ketobutyric acid; catalyst: Cystathionine gamma-lyase (CTH); EC 4.4.1.1; in Cytosol
20. L-Serine + Pyruvic acid <=> Hydroxypyruvic acid + L-Alanine; catalyst: Serine--pyruvate aminotransferase (AGXT); in Mitochondrion
21. L-Serine => D-Serine; catalyst: Serine racemase (SRR); in Cytosol
22. Adenosine triphosphate + L-Serine + L-Seryl-tRNA => Adenosine monophosphate + L-Seryl-tRNA(Ser) + Pyrophosphate; catalyst: Serine--tRNA ligase, cytoplasmic (SARS1); EC 6.1.1.11; in Cytoplasm
23. L-Serine <=> Ammonia + Pyruvic acid; catalyst: L-serine dehydratase/L-threonine deaminase (SDS); in Cytosol
24. Tetrahydrofolic acid + L-Serine <=> Glycine + 5,10-Methylene-THF + Water; catalyst: Serine hydroxymethyltransferase, cytosolic (SHMT1); EC 2.1.2.1; in Cytosol
25. 5,10-Methylene-THF + Glycine + Water <=> L-Serine + Tetrahydrofolic acid; catalyst: Serine hydroxymethyltransferase, mitochondrial (SHMT2); EC 2.1.2.1; in Mitochondrial Matrix
26. 8-[(Aminomethyl)sulfanyl]-6-sulfanyloctanoic acid + Tetrahydrofolic acid => Ammonia + Dihydrolipoate + 5,10-Methylene-THF; catalyst: Aminomethyltransferase, mitochondrial (AMT); EC 2.1.2.10; in Mitochondrion
27. NAD + Dihydrolipoate => (R)-lipoic acid + NADH; catalyst: Dihydrolipoyl dehydrogenase, mitochondrial (DLD); EC 1.8.1.4; in Mitochondrion
28. (R)-lipoic acid + Glycine => Carbon dioxide + 8-[(Aminomethyl)sulfanyl]-6-sulfanyloctanoic acid; catalyst: Glycine dehydrogenase [decarboxylating], mitochondrial (GLDC); EC 1.4.4.2; in Mitochondrion

Linked pathways:
Gluconeogenesis (SMP0000128) via 3-Phosphoglyceric acid; Sphingolipid Metabolism (SMP0000034) via L-Serine; Glycolysis (SMP0000040) via 3-Phosphoglyceric acid; Pyruvate Metabolism (SMP0000060) via Pyruvic acid; Cysteine Metabolism (SMP0000013) via L-Cysteine

Proteins:
Glycine N-methyltransferase (GNMT, Q14749); Amine oxidase [flavin-containing] A (MAOA, P21397); Serine racemase (SRR, Q9GZT4); Phosphoserine aminotransferase (PSAT1, Q9Y617); Glycine dehydrogenase [decarboxylating], mitochondrial (GLDC, P23378); Glycerate kinase (GLYCTK, Q8IVS8); Cystathionine gamma-lyase (CTH, P32929); Glycine--tRNA ligase (GARS1, P41250); Phosphoserine phosphatase (PSPH, P78330); Serine--tRNA ligase, cytoplasmic (SARS1, P49591); 2-amino-3-ketobutyrate coenzyme A ligase, mitochondrial (GCAT, O75600); Dihydrolipoyl dehydrogenase, mitochondrial (DLD, P09622); Dimethylglycine dehydrogenase, mitochondrial (DMGDH, Q9UI17); Aldehyde dehydrogenase, mitochondrial (ALDH2, P05091); 5-aminolevulinate synthase, nonspecific, mitochondrial (ALAS1, P13196); Glycine amidinotransferase, mitochondrial (GATM, P50440); D-3-phosphoglycerate dehydrogenase (PHGDH, O43175); L-serine dehydratase/L-threonine deaminase (SDS, P20132); Guanidinoacetate N-methyltransferase (GAMT, Q14353); Aminomethyltransferase, mitochondrial (AMT, P48728); Serine hydroxymethyltransferase, cytosolic (SHMT1, P34896); Sarcosine dehydrogenase, mitochondrial (SARDH, Q9UL12); Serine hydroxymethyltransferase, mitochondrial (SHMT2, P34897); Serine--pyruvate aminotransferase (AGXT, P21549)

Metabolites:
(R)-lipoic acid; 2-Ketobutyric acid; 3-Phosphoglyceric acid; 5,10-Methylene-THF; 5-Aminolevulinic acid; 8-[(Aminomethyl)sulfanyl]-6-sulfanyloctanoic acid; Acetyl-CoA; Adenosine diphosphate; Adenosine monophosphate; Adenosine triphosphate; Aminoacetone; Ammonia; Carbon dioxide; Coenzyme A; Creatine; D-Serine; Dihydrolipoate; Dimethylglycine; Formaldehyde; Glyceric acid; Glycine; Glyoxylic acid; Guanidoacetic acid; Homocysteine; Hydrogen peroxide; Hydroxypyruvic acid; L-2-Amino-3-oxobutanoic acid; L-Alanine; L-Arginine; L-Cystathionine; L-Cysteine; L-Glutamic acid; L-Methionine; L-Serine; NAD; NADH; Orotidylic acid; Oxoglutaric acid; Oxygen; Phosphate; Phosphohydroxypyruvic acid; Phosphoserine; Pyrophosphate; Pyruvaldehyde; Pyruvic acid; S-Adenosylhomocysteine; S-Adenosylmethionine; Sarcosine; Succinyl-CoA; Tetrahydrofolic acid; Water; Betaine

References:
PMID 10102904, PMID 10767172, PMID 3418353, PMID 3387449, PMID 1886775, PMID 8561277, PMID 3582651, PMID 3562250, PMID 10712613, PMID 14702039, PMID 10591208, PMID 11231903, PMID 10444331